Automatic matches of the figure's words to Homo sapiens gene names (unchecked): PIK3R5, MTOR, AKT1, AKT2, PIK3CA, PIK3R6, PIK3R4, PIK3CG, RPS6KB1, PIK3CD, PIK3R3, RPS6KB2, GSK3A, RPTOR, AKT3, GSK3B, PIK3CB

Caption: Hypothesized model of molecular signaling underlying the reconsolidation of cocaine-related contextual memory. NMDA receptor-dependent LTD plays an important role in the reconsolidation of cocaine-associated memory. The results presented herein support a model by which a protein phosphatase cascade, such as PP2B and PP1, is activated during LTD and results in the dephosphorylation of Akt and GSK3 following the reactivation of cocaine contextual memories. The activation of GSK3 inhibits the activity of mTORC1. Arrows indicate the direction of regulation during reconsolidation. GSK, glycogen synthase kinase; mTORC1, mammalian target of rapamycin complex 1; PI3K, phosphatidylinositol 3-kinase; PP1, protein phosphatase 1; PP2B, protein phosphatase 2B
Paper: Reactivation of cocaine reward memory engages the Akt/GSK3/mTOR signaling pathway and can be disrupted by GSK3 inhibition. Xiangdang Shi, et al. Psychopharmacology (Berl). 2014;231(16):3109-3118. PMC4110417, Fig. 4
Pathway figure: Hypothesized model of molecular signaling underlying the reconsolidation of cocaine-related contextual memory
